Pathway figure: Differentially expressed genes in the proteasome pathway
Paper: Protein-protein interaction analysis of distinct molecular pathways in two subtypes of colorectal carcinoma. HANZHANG CHEN, et al. Mol Med Rep. 2014 Dec;10(6):2868-2874. PMC4227423, F2
Automatic matches of the figure's words to Homo sapiens gene names (unchecked): RPA1, RPN2, ING1, CS, POMP

Caption: Differentially expressed genes in the proteasome pathway. Red boxes represent upregulated and dark blue boxes downregulated genes in cancer samples. Regulatory particles in (A) serrated and (B) conventional colorectal carcinoma and formation of immunoproteasomes in (C) serrated and (D) conventional colorectal carcinoma. Source, Kyoto Encyclopedia of Genes and Genomes (KEGG), Homo sapiens pathways.
